Regulon: Rex regulon
Organism: Lactobacillus reuteri JCM 1112
Source: RegPrecise 3
Regulator type: Transcription factor
Regulation mode: repressor
Size: 5 genes in 5 operons
Method: comparative genomics reconstruction; positions are relative to the first gene's start codon
Biological process: Energy metabolism
Effector: NADH
Regulator family: Rex
Regulator locus tag: LAR_0341
Regulog: Rex - Lactobacillaceae

Regulated operons:
Operon rex
  Site: TTGTATTTTAGTTCACAA at -157 (score 4.7)
  rex (LAR_0341): Redox-sensitive transcriptional regulator Rex
Operon gldA
  Site: TTGTTAACTTATACACAA at -38 (score 4.8)
  gldA (LAR_1724): Glycerol dehydrogenase (EC 1.1.1.6)
Operon dhaT
  Site: TTGTGAATATTATGACAA at -164 (score 5.2)
  dhaT (LAR_0029): 1,3-propanediol dehydrogenase (EC 1.1.1.202)
Operon noxE
  Sites: TTGTGAGTAATTTTACAA at -245 (score 5.1); TTGTGAAAATCAGAACAT at -35 (score 4.6)
  noxE (LAR_0064): NADH oxidase (EC 1.6.99.3)
Operon adhE
  Sites: TTGTGAAATAGACTTCAA at -238 (score 4.4); TTGTTTAAATGTTCACAA at -104 (score 5.1)
  adhE (LAR_0310): Alcohol dehydrogenase (EC 1.1.1.1), Fe-dependent; Acetaldehyde dehydrogenase (EC 1.2.1.10)
